Schematic representation of the NOD2 signaling pathway
Blau Syndrome, the prototypic auto-inflammatory granulomatous disease. Carine H Wouters, et al. Pediatr Rheumatol Online J. 2014;12:33-33. PMC4136643, F8

Schematic representation of the NOD2 signaling pathway. Upon binding of its natural ligand (MDP), the NOD2 protein unfolds and oligomerizes through the NACT domain. This is followed by recruitment of RIP2 kinase protein through CARD-CARD interactions and activation of downstream transcriptional factors (NF-κB and MAP kinase) and secretion of inflammatory cytokines.
